Organism: Caldicellulosiruptor saccharolyticus (strain ATCC 43494 / DSM 8903 / Tp8T 6331)

Member: Beta-ketoacyl-[acyl-carrier-protein] synthase III, gene fabH (Csac_1603), UniProt A4XJW0, EC 2.3.1.180
  malonyl-[ACP] + acetyl-CoA + H(+) = 3-oxobutanoyl-[ACP] + CO2 + CoA [RHEA:12080]
  Location: Cytoplasm
  Evidence for the pathway: by sequence model

Pathway: fatty acid biosynthesis (lipid metabolism) in Caldicellulosiruptor saccharolyticus (strain ATCC 43494 / DSM 8903 / Tp8T 6331).
